Relations between molecules in a Homo sapiens pathway from INOH.
Pathway Commons derived these pairs by rule from the database's reactions. Any PMIDs belong to those reactions, and may not test the pair. Where INOH names a whole class, such as kinases, every member is listed, tested or not.

MAP2K2 changes the state of MAPK10 [PMID 11094261, 11460167, 12217523, 12461567, 12620219, 14665666 and 2 more].
MAP2K3 changes the state of MAPK10 [PMID 11460167, 12217523, 12620219, 14665666].
MAP2K4 changes the state of MAPK10 [PMID 8878481, 9162092, 9362518, 10318845, 10748139, 11062067 and 69 more]; MAPK8 [PMID 7600581, 7600582, 7652575, 7839144, 7992057, 8137421 and 302 more]; MAPK9 [PMID 7600581, 7600582, 7992057, 8878481, 9162092, 9305638 and 123 more].
MAP2K7 changes the state of MAPK8 [PMID 7839144, 8137421, 8878481, 9162092, 9312068, 9362518 and 250 more].
MAPK10 changes the state of JUN [PMID 7600582, 7992057, 9184210, 9305638, 9315636, 9407028 and 28 more].
MAPK8 changes the state of JUN [PMID 1496019, 1922387, 7600582, 7652575, 7737130, 7744008 and 198 more].
MAPK9 changes the state of JUN [PMID 1496019, 1922387, 7486667, 7600582, 7737130, 7744008 and 178 more].
Each of MAP2K1, MAP2K2 controls phosphorylation of MAPK10, MAPK8, MAPK9 [PMID 11094261, 11460167, 12217523, 12461567, 12620219, 14665666 and 2 more].
Each of MAP2K3, MAP2K5 controls phosphorylation of MAPK10, MAPK8, MAPK9 [PMID 11460167, 12217523, 12620219, 14665666].
MAP2K4 controls phosphorylation of MAPK10 [PMID 8878481, 9162092, 9362518, 10318845, 10748139, 11062067 and 68 more]; MAPK8 [PMID 7600581, 7600582, 7652575, 7839144, 7992057, 8137421 and 301 more]; MAPK9 [PMID 7600581, 7600582, 7992057, 8878481, 9162092, 9305638 and 122 more].
MAP2K6 controls phosphorylation of MAPK10, MAPK9 [PMID 11274345, 11460167, 12217523, 12620219, 14665666]; MAPK8 [PMID 7600581, 7600582, 7652575, 8805275, 8910292, 9108083 and 23 more].
MAP2K7 controls phosphorylation of MAPK10 [PMID 8878481, 9162092, 9362518, 10318845, 10748139, 11062067 and 53 more]; MAPK8 [PMID 7839144, 8137421, 8878481, 9162092, 9312068, 9362518 and 249 more]; MAPK9 [PMID 8878481, 9162092, 9362518, 10318845, 10748139, 11062067 and 94 more].
MAPK10 controls phosphorylation of JUN [PMID 7600582, 7992057, 9184210, 9305638, 9315636, 9407028 and 28 more].
MAPK8 controls phosphorylation of JUN [PMID 1496019, 1922387, 7600582, 7652575, 7737130, 7744008 and 188 more].
MAPK9 controls phosphorylation of JUN [PMID 1496019, 1922387, 7486667, 7600582, 7737130, 7744008 and 178 more].

Genes (11): JUN, MAP2K1, MAP2K2, MAP2K3, MAP2K4, MAP2K5, MAP2K6, MAP2K7, MAPK10, MAPK8, MAPK9

Pathway: JNK cascade ( Toll-like receptor signaling pathway (through JNK cascade) )